Ortholog: ethanolaminephosphotransferase
KEGG ortholog K00993
Symbol: EPT1
EC: 2.7.8.1

## Reactions catalysed
CDP-ethanolamine + 1,2-Diacyl-sn-glycerol <=> CMP + Phosphatidylethanolamine (R02057)
CMP-2-aminoethylphosphonate + 1,2-Diacyl-sn-glycerol <=> CMP + Diacylglyceryl-2-aminoethylphosphonate (R04920)
CDP-ethanolamine + 1-Alkyl-2-acylglycerol <=> CMP + 1-Alkyl-2-acylglycerophosphoethanolamine (R06364)
O-1-Alk-1-enyl-2-acyl-sn-glycero-3-phosphoethanolamine + CMP <=> 1-Alkenyl-2-acylglycerol + CDP-ethanolamine (R07384)

## Pathways
Phosphonate and phosphinate metabolism (map00440)
Glycerophospholipid metabolism (map00564)
Ether lipid metabolism (map00565)
Metabolic pathways (map01100)
Biosynthesis of secondary metabolites (map01110)

## Modules
Phosphatidylethanolamine (PE) biosynthesis, ethanolamine => PE (M00092)

## Diseases
Hereditary spastic paraplegia (H00266)

## Functional classification
Enzymes > 2. Transferases > 2.7  Transferring phosphorus-containing groups > 2.7.8  Transferases for other substituted phosphate groups > 2.7.8.1  ethanolaminephosphotransferase

## Genes in model organisms
Homo sapiens (human): SELENOI
Mus musculus (house mouse): Selenoi
Drosophila melanogaster (fruit fly): CG33116, bbc, CG7149
Caenorhabditis elegans (nematode): ept-1
Saccharomyces cerevisiae (budding yeast): EPT1
Arabidopsis thaliana (thale cress): AAPT1, AAPT2
Rattus norvegicus (rat): Selenoi
Danio rerio (zebrafish): selenoi
Schizosaccharomyces pombe (fission yeast): ept1
Oryza sativa japonica (Japanese rice): 4328107, 4340428

## Cross-references
GO: 0004307

## References
Horibata Y and Hirabayashi Y. Identification and characterization of human ethanolaminephosphotransferase1. J Lipid Res 48:503-8 (2007) doi:10.1194/jlr.C600019-JLR200
